# HTH-type transcriptional regulator, bacterioopsin transcriptional activator and related proteins
KEGG ortholog K06930
Symbol: bat

Functional classification
  KEGG Orthology (KO) > Brite Hierarchies > Protein families: genetic information processing > Transcription factors
  Transcription factors > Prokaryotic type > Helix-turn-helix > Other families

Cross-references
  COG: COG3413

References
  Gropp F and Betlach MC. The bat gene of Halobacterium halobium encodes a trans-acting oxygen inducibility factor. Proc Natl Acad Sci U S A 91:5475-9 (1994) PMID:8202511
  Baliga NS et al. Genomic and genetic dissection of an archaeal regulon. Proc Natl Acad Sci U S A 98:2521-5 (2001) doi:10.1073/pnas.051632498
